Type: complex
Organism: Homo sapiens

Curated causal relations that act on it:
1. DPH1 (2-(3-amino-3-carboxypropyl)histidine synthase subunit 1) is a component of [this complex].
  Evidence (PMID 31463593; Homo sapiens): Diphthamide, the target of diphtheria toxin, is a post-translationally modified histidine residue found in archaeal and eukaryotic translation elongation factor 2 (EF2). In the first step of diphthamide biosynthesis, a [4Fe-4S] cluster-containing radical SAM enzyme, Dph1-Dph2 heterodimer in eukaryotes or Dph2 homodimer in archaea, cleaves S-adenosylmethionine and transfers the 3-amino-3-carboxypropyl group to EF2.
2. DPH2 (2-(3-amino-3-carboxypropyl)histidine synthase subunit 2) is a component of [this complex].
  Evidence (PMID 31463593; Homo sapiens): Diphthamide, the target of diphtheria toxin, is a post-translationally modified histidine residue found in archaeal and eukaryotic translation elongation factor 2 (EF2). In the first step of diphthamide biosynthesis, a [4Fe-4S] cluster-containing radical SAM enzyme, Dph1-Dph2 heterodimer in eukaryotes or Dph2 homodimer in archaea, cleaves S-adenosylmethionine and transfers the 3-amino-3-carboxypropyl group to EF2.

Regulated entity: 2-(3-amino-3-carboxypropyl)histidine synthase complex
Identifier: SIGNOR-C732
Members: DPH2, DPH1